Reactions of EC class 1.14 outside named pathways (BKMS-react)

-  (EC 1.14): palmitic acid + [reduced NADPH-hemoprotein reductase] + O2 = 16-hydroxypalmitic acid + [oxidized NADPH-hemoprotein reductase] + H2O
   note: natural substrates, generic, protein
   ids: BRENDA BS410038
-  (EC 1.14): (Z)-Phenylacetaldehyde oxime + L-Cysteine + NADPH + Oxygen + H+ <=> S-(Phenylacetothiohydroximoyl)-L-cysteine + NADP+ + 2 H2O
   note: multi-step reaction (similar to R08168, R08607+R08608); natural substrates, multi-step reaction
   ids: KEGG R08653; MetaCyc RXN-4603
-  (EC 1.14): 2,22,25-Trideoxyecdysone <=> 2,22-Dideoxyecdysone
   note: CYP306A1: 25-hydroxylase; natural substrates
   ids: KEGG R08133
-  (EC 1.14): 2,22-Dideoxyecdysone <=> 2-Deoxyecdysone
   note: CYP302A1: 22-hydroxylase; natural substrates
   ids: KEGG R08134
-  (EC 1.14): 2-Deoxyecdysone <=> Ecdysone
   note: CYP315A1: 2-hydroxylase; natural substrates
   ids: KEGG R08135
-  (EC 1.14): 14alpha-Hydroxy-5beta-cholest-7-ene-3,6-dione <=> 2,22-Dideoxy-3-dehydroecdysone
   note: CYP306A1: 25-hydroxylase; natural substrates
   ids: KEGG R08136
-  (EC 1.14): 2,22-Dideoxy-3-dehydroecdysone <=> 3-Dehydro-2-deoxyecdysone
   note: natural substrates
   ids: KEGG R08138
-  (EC 1.14): 3-Dehydro-2-deoxyecdysone <=> 3-Dehydroecdysone
   note: CYP315A1: 2-hydroxylase; natural substrates
   ids: KEGG R08139
-  (EC 1.14): 20-Hydroxyecdysone <=> 20,26-Dihydroxyecdysone
   note: 26-hydroxylase; natural substrates
   ids: KEGG R08143
-  (EC 1.14): Parathion <=> Paraoxon
   note: incomplete reaction   P-450 in mammals (see R05259), while unclear in microbial; natural substrates
   ids: KEGG R08579
-  (EC 1.14): (Z)-4-Hydroxyphenylacetaldehyde oxime + Oxygen + NADPH + L-Cysteine + H+ <=> S-(Hydroxyphenylacetothiohydroximoyl)-L-cysteine + NADP+ + 2 H2O
   note: multi-step reaction (similar to R08168, R08607+R08608); natural substrates, multi-step reaction
   ids: KEGG R08659
-  (EC 1.14): Aldoxime + NADPH + Oxygen + L-Cysteine + H+ <=> S-Alkyl-thiohydroximate + NADP+ + 2 H2O
   note: From aliphatic amino acid:CYP83A1 (see R08666)   From aromatic amino acid:CYP83B1 (see R08168, R08653 and R10671)   two-step reaction (see R08607+R08608); natural substrates
   ids: KEGG R08685
-  (EC 1.14): 9,10-Epoxystearate + NADPH + Oxygen + H+ <=> 9,10-Epoxy-18-hydroxystearate + NADP+ + H2O
   note: natural substrates
   ids: 
-  (EC 1.14): Docosanoic acid + NADPH + Oxygen + H+ <=> 22-Hydroxydocosanoate + NADP+ + H2O
   note: natural substrates
   ids: 
-  (EC 1.14): 16-Hydroxypalmitate + NADPH + Oxygen + H+ <=> 10,16-Dihydroxyhexadecanoic acid + NADP+ + H2O
   note: natural substrates
   ids: 
-  (EC 1.14): 9,10-Dihydroxystearate + NADPH + Oxygen + H+ <=> 9,10,18-Trihydroxystearate + NADP+ + H2O
   note: natural substrates
   ids: 
-  (EC 1.14): Castasterone <=> 26-Hydroxycastasterone
   note: natural substrates
   ids: 
-  (EC 1.14): Brassinolide <=> 26-Hydroxybrassinolide
   note: natural substrates
   ids: 
-  (EC 1.14): 6-Deoxocastasterone + 3 Oxygen + 3 [Reduced NADPH---hemoprotein reductase] <=> Brassinolide + 4 H2O + 3 [Oxidized NADPH---hemoprotein reductase]
   note: natural substrates, generic, protein
   ids: 
-  (EC 1.14): 6-Deoxotyphasterol + 3 Oxygen + 3 [Reduced NADPH---hemoprotein reductase] <=> 7-Oxatyphasterol + 4 H2O + 3 [Oxidized NADPH---hemoprotein reductase]
   note: natural substrates, generic, protein
   ids: 
-  (EC 1.14): 6-Deoxoteasterone + 3 Oxygen + 3 [Reduced NADPH---hemoprotein reductase] <=> 7-Oxateasterone + 4 H2O + 3 [Oxidized NADPH---hemoprotein reductase]
   note: natural substrates, generic, protein
   ids: 
-  (EC 1.14): 3,4-Dihydro-2-methylene-3-oxo-2H-1,4-benzoxazine-5-carboxylate <=> 3,4-Dihydro-7-hydroxy-2-methylene-3-oxo-2H-1,4-benzoxazine-5-carboxylate
   note: natural substrates
   ids: 
-  (EC 1.14): 3,6,8-Trihydroxy-2-naphthoate + Reduced acceptor + Oxygen <=> 3,6,7,8-Tetrahydroxy-2-naphthoate + Acceptor + H2O
   note: natural substrates, generic
   ids: 
-  (EC 1.14): 5-Iodo-2-methoxyorsellinate-[acp] <=> 3-Hydroxy-5-iodo-2-methoxyorsellinate-[acp]
   note: natural substrates
   ids: 
-  (EC 1.14): Tryptamine + [Reduced NADPH---hemoprotein reductase] + Oxygen <=> Serotonin + [Oxidized NADPH---hemoprotein reductase] + H2O
   note: natural substrates, generic, protein
   ids: 
-  (EC 1.14): L-Tyrosine + NADPH + Oxygen + H+ <=> 3,4-Dihydroxy-L-phenylalanine + NADP+ + H2O
   note: natural substrates
   ids: 
-  (EC 1.14): 3,4-Dihydroxy-L-phenylalanine + NADPH + Oxygen + H+ <=> 2-Carboxy-2,3-dihydro-5,6-dihydroxyindole + NADP+ + 2 H2O
   note: natural substrates
   ids: